Ortholog: FH1/FH2 domain-containing protein 1
KEGG ortholog K23938
Symbol: FHOD1

Pathways
  Salmonella infection (map05132)

Functional classification
  KEGG Orthology (KO) > Brite Hierarchies > Protein families: signaling and cellular processes > Cytoskeleton proteins
  Cytoskeleton proteins > Eukaryotic cytoskeleton proteins > Actin filaments / Microfilaments > Actin-binding proteins > Formins

Genes in model organisms
  Homo sapiens (human): FHOD1
  Mus musculus (house mouse): Fhod1
  Rattus norvegicus (rat): Fhod1
  Danio rerio (zebrafish): si:ch211-63p21.2, fhod1

References
  Takeya R and Sumimoto H. Fhos, a mammalian formin, directly binds to F-actin via a region N-terminal to the FH1 domain and forms a homotypic complex via the FH2 domain to promote actin  fiber formation. J Cell Sci 116:4567-75 (2003) doi:10.1242/jcs.00769
